A lipid-related gene of Rattus norvegicus (LIPID MAPS Proteome Database).

EC Number: 6.2.1.4
Summary: alpha subunit of succinate-CoA ligase, which catalyzes the conversion of succinate and CoA to succinyl-CoA in the tricarboxylic acid cycle [RGD, Feb 2006]
Catalytic Activity: ATP + succinate + CoA = ADP + phosphate + succinyl-CoA.
Catalytic Activity: GTP + succinate + CoA = GDP + phosphate + succinyl-CoA.
Function: Catalyzes the ATP- or GTP-dependent ligation of succinate and CoA to form succinyl-CoA. The nature of the beta subunit determines the nucleotide specificity (By similarity)
Pathway: Carbohydrate metabolism; tricarboxylic acid cycle.
Similarity: Belongs to the succinate/malate CoA ligase alpha subunit family
Subcellular Location: Mitochondrion.
Subunit: Heterodimer of an alpha and a beta subunit.
KEGG pathways: Carbon metabolism; Citrate cycle, second carbon oxidation, 2-oxoglutarate => oxaloacetate; Citrate cycle (TCA cycle); Citrate cycle (TCA cycle, Krebs cycle); Metabolic pathways; Propanoate metabolism
Reactome pathways: Citric acid cycle (TCA cycle); Metabolism; Pyruvate metabolism and Citric Acid (TCA) cycle; The citric acid (TCA) cycle and respiratory electron transport
GO function: ATP citrate synthase activity (IEA); cofactor binding (IEA); GDP binding (IDA); GTP binding (IEA); poly(A) RNA binding (IEA); protein heterodimerization activity (IDA); succinate-CoA ligase (ADP-forming) activity (IDA); succinate-CoA ligase (GDP-forming) activity (IDA)
GO process: succinate metabolic process (IDA); succinyl-CoA metabolic process (IDA); tricarboxylic acid cycle (IDA)
GO component: extracellular vesicular exosome (IEA); mitochondrial inner membrane (IEA); mitochondrion (IDA); protein complex (IDA); succinate-CoA ligase complex (GDP-forming) (IDA)
Domains: ATP-citrate lyase/succinyl-CoA ligase; ATP-citrate lyase/succinyl-CoA ligase, active site; CoA-binding; NAD(P)-binding domain; Succinyl-CoA ligase, alpha subunit; Succinyl-CoA synthetase-like

Name of this entry: Suclg1, succinate-CoA ligase, alpha subunit (Rattus norvegicus).